Ortholog: large subunit ribosomal protein L43
KEGG ortholog K17424
Symbol: MRPL43

Pathways:
  Ribosome (map03010)

Functional classification:
  KEGG Orthology (KO) > Brite Hierarchies > Protein families: genetic information processing > Ribosome
  Ribosome > Ribosomal proteins > Mitochondria/ Chloroplast > Large subunit
  Ribosomal proteins [br01610.html] > Ribosomal proteins in prokaryotes and eukaryotes

Genes in model organisms:
  Homo sapiens (human): MRPL43
  Mus musculus (house mouse): Mrpl43
  Drosophila melanogaster (fruit fly): mRpL43
  Caenorhabditis elegans (nematode): mrpl-34
  Saccharomyces cerevisiae (budding yeast): MRPL51
  Arabidopsis thaliana (thale cress): AT3G59650
  Rattus norvegicus (rat): Mrpl43
  Danio rerio (zebrafish): mrpl43
  Schizosaccharomyces pombe (fission yeast): mrpl51
  Oryza sativa japonica (Japanese rice): 9266128

Cross-references:
  GO: 0005762

References:
  Suzuki T et al. Structural compensation for the deficit of rRNA with proteins in the mammalian mitochondrial ribosome. Systematic analysis of protein components of the large ribosomal subunit from mammalian mitochondria. J Biol Chem 276:21724-36 (2001) doi:10.1074/jbc.M100432200
